Discriminating Gene Expression Signature of Radiation-Induced Thyroid Tumors after Either External Exposure or Internal Contamination.
Discriminating Gene Expression Signature of Radiation-Induced Thyroid Tumors after Either External Exposure or Internal Contamination. Catherine Ory, et al. Genes (Basel). 2012 Mar;3(1):19-34. PMC3899964, F1

Signal transduction pathways associated with the WNT canonical and noncanonical pathways deregulated in radiation-induced thyroid tumors.The figure gives a simplified overview of the WNT canonical pathway with potential connections with the EGFR, SHH, NOTCH and BMP pathways (A) and the WNT noncanonical pathway (B). Genes deregulated in post-radiotherapy tumors are indicated by a yellow square, and green or orange circles indicate the genes deregulated in post-Chernobyl tumors, from Ugolin et al. [], or from other studies, respectively. Genes selected in either the post-radiotherapy or the post-Chernobyl signatures (high discriminating potential, see ) [,], are indicated in grey boxes. Blue circles indicate the genes deregulated in studies analyzing the cellular response of thyroid models to radiation exposure. The dotted line indicates the genes reported to be deregulated (mRNA or protein) in studies of sporadic thyroid tumorigenesis.

Possible Homo sapiens genes, matched automatically to the figure's text: SHH, GAS1, SMAD4, CDON, SULF2, SMO, WSB1, PRKACA, ID2, EGFR, CAMLG, PTPN18, IDS, FZD7, FZD1, AREG, RABEP1, SFRP4, NOTUM, FRAT1, FRAT2, EREG, TGFA, RNF11, TGFBR1, WWOX, LRRFIP2, PPP2CB, UBE2B, NLK, HSPB1, DAB2, AGGF1, ROR2, TNIK, RRM2, TEAD1, EZH2, TTN, MFAP2, CXCL12, MMP2, NCSTN, NOTCH4, EDN3, MED1, MED10, CD44, FOSL1, SF1, CLU, PLCB4, LYN, PRKCE, CALR, CAT, RAC2, RHOA, CHP2, RHO, CDC42, ARHGAP10, OBSCN, WAS, ARHGAP12, ARHGAP19, ARHGEF3, ELMO1
